Pathway figure: Nse5/6-mediated regulation of SMC5/6 at stalled replication fork and DNA Processing of HR intermediates via helicase/endonuclease interactions
Paper: Structural and mechanistic perspectives on Nse5/6 regulation of the Smc5/6 complex. Ji-Hyun Kim, et al. Front Mol Biosci. 2026 Apr 29;13(NA). PMC13167486, F2
Automatic matches of the figure's words to Homo sapiens gene names (unchecked): RAD51, SMC5, SMC6, SLF2, RAD18

Caption: Nse5/6-mediated regulation of SMC5/6 at stalled replication fork and DNA Processing of HR intermediates via helicase/endonuclease interactions. Nse5/6 promotes the resolution of junction DNA intermediates during homologous recombination, in concert with endonucleases and helicases. Consistently, nse5/6 mutants show rad51Δ-suppressible UV sensitivity (Left). Nse5 functions as a SUMO pathway hub. Nes5 directly interaction SUMO-related factors to facilitate Nse2-depedent SUMOylation of the SMC5/6 (Center). Nse5/6 facilitate SMC5/6 recruitment to DNA lesions via interplay with BRCT. In yeast, multi-BRCT proteins bind to γH2A and promote recruitment of Nse5/6-SMC5/6 to DNA damage sites. In mammals, the SLF1-SLF2 is recruited to stalled replication fork through phosphor-RAD18 recognition by the SLF1 BRCT domain (Right). This figure was created with BioRender.com
